Reaction: Proline <-> Proline (SABIO-RK)

Escherichia coli: enzyme, proP (P0C0L7). Source: Purification and reconstitution of an osmosensor: transporter ProP of Escherichia coli senses and responds to osmotic shifts (PMID 10026245).
  - Proline => Proline; recombinant; concentration(Proline) 2.5e-05 to 0.0005 M, Km(Proline) 0.000175 ± 1.7e-05 M, Vmax 1.393e-06 ± 5.667e-08 mol s^-1 g^-1
  - Proline => Proline; recombinant; Km(Proline) 2.91e-05 ± 5.7e-06 M, concentration(Proline) 6e-06 to 0.0002 M, Vmax 3.833e-06 ± 2.367e-07 mol s^-1 g^-1
  - Proline => Proline; recombinant; Km(Proline) 2.6e-05 ± 3.8e-06 M, Vmax 3.65e-06 ± 1.6e-07 mol s^-1 g^-1, concentration(Proline) 6e-06 to 0.0002 M
Spinacia oleracea: enzyme. Source: Transport of glycine, serine, and proline into spinach leaf mitochondria (PMID 6416178).
  - Proline => Proline; tissue leaf; rate law Michaelis-Menten; pH 7.2, 22 °C; concentration(Proline) 1e-05 to 0.0001 M, Km(Proline) 2e-05 M, unknown 1e-05 l g^-1 s^-1, Vmax 4e-09 mol s^-1 g^-1